Col19a1 (MGI:MGI:1095415)
GO-CAM causal activity model. Organism: Mus musculus.

Annotated activities:
- Col19a1 acts causally upstream of or within extracellular matrix organization (occurs in esophagus smooth muscle) [mutant phenotype: PMID 15302855]
- Col19a1 acts causally upstream of or within skeletal muscle tissue development (results in development of esophagus skeletal muscle) [mutant phenotype: PMID 15302855]